Relations of Homo sapiens SYT3 in Comparative Toxicogenomics Database, through Pathway Commons

SYT3 is affected by 5-aza-2'-deoxycytidine [PMID 21095227]; Arsenic [PMID 25304211]; N(alpha)-methyl-L-tryptophan [PMID 31054353]; N-methyl-4-phenylpyridinium [PMID 24810058]; aflatoxin B1 [PMID 27153756]; all-trans-retinoic acid [PMID 23724009]; benzo[a]pyrene [PMID 27901495]; bis(2-ethylhexyl) phthalate [PMID 31163220]; bisphenol A [PMID 31601247]; butanal [PMID 26079696]; ethylparaben [PMID 37690743]; fulvestrant [PMID 31601247]; niclosamide [PMID 36318118]; pentanal [PMID 26079696]; silicon dioxide [PMID 25895662].